Pathway: L-lysine biosynthesis via DAP pathway
Organism: Cereibacter sphaeroides (strain KD131 / KCTC 12085) (Rhodobacter sphaeroides)

Class: Amino-acid biosynthesis

Sub-pathway: (S)-tetrahydrodipicolinate from L-aspartate
Step 4 of 4: 4-hydroxy-tetrahydrodipicolinate reductase, gene dapB (RSKD131_2502), UniProt B9KP40, EC 1.17.1.8
  (S)-2,3,4,5-tetrahydrodipicolinate + NAD(+) + H2O = (2S,4S)-4-hydroxy-2,3,4,5-tetrahydrodipicolinate + NADH + H(+) [RHEA:35323]
  (S)-2,3,4,5-tetrahydrodipicolinate + NADP(+) + H2O = (2S,4S)-4-hydroxy-2,3,4,5-tetrahydrodipicolinate + NADPH + H(+) [RHEA:35331]
  Location: Cytoplasm
  Function: Catalyzes the conversion of 4-hydroxy-tetrahydrodipicolinate (HTPA) to tetrahydrodipicolinate.
  Evidence for the pathway: by sequence model

Sub-pathway: LL-2,6-diaminopimelate from (S)-tetrahydrodipicolinate (succinylase route)
Step 3 of 3: Succinyl-diaminopimelate desuccinylase, gene dapE (RSKD131_2524), UniProt B9KP62, EC 3.5.1.18
  N-succinyl-(2S,6S)-2,6-diaminopimelate + H2O = (2S,6S)-2,6-diaminopimelate + succinate [RHEA:22608]
  Cofactors: Zn(2+), Co(2+)
  Function: Catalyzes the hydrolysis of N-succinyl-L,L-diaminopimelic acid (SDAP), forming succinate and LL-2,6-diaminopimelate (DAP), an intermediate involved in the bacterial biosynthesis of lysine and meso-diaminopimelic acid, an essential component of bacterial cell walls.
  Evidence for the pathway: by sequence model
